# Dermcidin (gene DCD, UniProt P81605, HMDBP08838, locus 12q13.1); also called DCD-1, Preproteolysin, Survival-promoting peptide

Organism: Homo sapiens
EC: 3.4.-.-
Location: Secreted
General function: Involved in protein binding
Specific function: Survival-promoting peptide promotes survival of neurons and displays phosphatase activity. It may bind IgG

## Associated metabolites
Manganese

## References
PMID 15489334, PMID 19608861, PMID 15340161, PMID 11694882, PMID 9736629